Koduru2022 - Lactococcus lactis subsp. cremoris NZ9000 (BioModels MODEL2210190009): Alanine, aspartate and glutamate metabolism
Organism: Lactococcus cremoris subsp. cremoris NZ9000
15 reactions and 21 genes.

- 2_Oxoglutarate + L_Tryptophan <-> L_Glutamate + Indolepyruvate in the cytoplasm. aromatic amino acid transaminase Trp aKG (EC 2.6.1.27), encoded by COBRAProtein62 [LLNZ_RS00370] or COBRAProtein64 [LLNZ_RS10085] or COBRAProtein63 [LLNZ_RS06590].
- 2_Oxoglutarate + L_Alanine <-> L_Glutamate + Pyruvate in the cytoplasm. L alanine transaminase (EC 2.6.1.2), encoded by COBRAProtein67 [LLNZ_RS00920].
- 2_Oxoglutarate + L_Aspartate <-> L_Glutamate + Oxaloacetate in the cytoplasm. aspartate transaminase (EC 2.6.1.1), encoded by COBRAProtein64 [LLNZ_RS10085].
- ATP + L_Glutamate + Ammonium -> ADP + L_Glutamine + H + Phosphate in the cytoplasm. glutamine synthetase (EC 6.3.1.2), encoded by COBRAProtein268 [LLNZ_RS12465] or COBRAProtein269 [LLNZ_RS12470].
- L_Aspartate + ATP + L_Glutamine + H2O -> AMP + L_Asparagine + L_Glutamate + H + Diphosphate in the cytoplasm. asparagine synthase glutamine hydrolysing (EC 6.3.5.4), encoded by COBRAProtein92 [LLNZ_RS01920] or COBRAProtein93 [LLNZ_RS12575].
- L_Asparagine + H2O -> L_Aspartate + Ammonium in the cytoplasm. L asparaginase (EC 3.5.1.1), encoded by COBRAProtein91 [LLNZ_RS09115].
- L_Aspartate + ATP + L_Citrulline -> AMP + N omega L Arginino succinate + H + Diphosphate in the cytoplasm. argininosuccinate synthase (EC 6.3.4.5), encoded by COBRAProtein85 [LLNZ_RS00750].
- L_Aspartate + Carbamoyl_phosphate -> N Carbamoyl L aspartate + H + Phosphate in the cytoplasm. aspartate carbamoyltransferase (EC 2.1.3.2), encoded by COBRAProtein100 [LLNZ_RS04575].
- D-Aspartate <-> L_Aspartate in the cytoplasm. aspartase racemase (EC 5.1.1.13), encoded by COBRAProtein102 [LLNZ_RS12565].
- L_Aspartate + H2O + O2 -> Hydrogen_peroxide + Ammonium + Oxaloacetate in the cytoplasm. L-aspartate oxidase (EC 1.4.3.16), encoded by COBRAProtein228 [LLNZ_RS07275].
- L_Aspartate + O2 -> Hydrogen_peroxide + H + Iminoaspartate in the cytoplasm. L-aspartate oxidase (EC 1.4.3.16), encoded by COBRAProtein228 [LLNZ_RS07275].
- L_Glutamate + H -> 4_Aminobutanoate + CO2 in the cytoplasm. glutamate decarboxylase (EC 4.1.1.15), encoded by COBRAProtein274 [LLNZ_RS05975].
- 2_Oxoglutarate + L_Glutamine + H + Nicotinamide adenine dinucleotide phosphate reduced -> 2 L_Glutamate + Nicotinamide adenine dinucleotide phosphate in the cytoplasm. glutamate synthase NADPH (EC 1.4.1.13), encoded by COBRAProtein277 [LLNZ_RS05995] and COBRAProtein278 [LLNZ_RS06000].
- 2_Oxoglutarate + L_Glutamine + H + Nicotinamide adenine dinucleotide reduced -> 2 L_Glutamate + Nicotinamide adenine dinucleotide in the cytoplasm. L-glutamate:NAD+ oxidoreductase (transaminating) (EC 1.4.1.14), encoded by COBRAProtein277 [LLNZ_RS05995] and COBRAProtein278 [LLNZ_RS06000].
- L_Glutamine + H2O -> L_Glutamate + Ammonium in the cytoplasm. glutaminase (EC 3.5.1.2), encoded by (COBRAProtein124 [LLNZ_RS04580] and COBRAProtein125 [LLNZ_RS05545]) or COBRAProtein611 [LLNZ_RS07400] or COBRAProtein647 [LLNZ_RS11660] or COBRAProtein149 [LLNZ_RS02385].